ModelSEED model template for mycobacteria. Each reaction is followed by the functional roles that bring it into a model.

24 CDPglycerol + Diglucosyl-1,2 dipalmitoylglycerol <=> 24 CMP + 24 H+ + Palmitoyllipoteichoic acid (n=24), linked, unsubstituted (rxn10289; conditional)
  requires: CDP-glycerol:poly(glycerophosphate) glycerophosphotransferase (EC 2.7.8.12)
24 UDP-N-acetylglucosamine + Palmitoyllipoteichoic acid (n=24), linked, unsubstituted <=> 24 UDP + 24 H+ + Palmitoyllipoteichoic acid (n=24), linked, N-acetyl-D-glucosamine (rxn10307; conditional)
  requires: Undecaprenyl-phosphate N-acetylglucosaminyl 1-phosphate transferase (EC 2.7.8.-)
24 CDPglycerol + Diglucosyl-1,2 dimyristoylglycerol <=> 24 CMP + 24 H+ + Myristoyllipoteichoic acid (n=24), linked, unsubstituted (rxn10290; conditional)
  requires: CDP-glycerol:poly(glycerophosphate) glycerophosphotransferase (EC 2.7.8.12)
24 UDP-N-acetylglucosamine + Myristoyllipoteichoic acid (n=24), linked, unsubstituted <=> 24 UDP + 24 H+ + Myristoyllipoteichoic acid (n=24), linked, N-acetyl-D-glucosamine (rxn10308; conditional)
  requires: Undecaprenyl-phosphate N-acetylglucosaminyl 1-phosphate transferase (EC 2.7.8.-)
24 CDPglycerol + Diglucosyl-1,2 distearoylglycerol <=> 24 CMP + 24 H+ + Stearoyllipoteichoic acid (n=24), linked, unsubstituted (rxn10291; conditional)
  requires: CDP-glycerol:poly(glycerophosphate) glycerophosphotransferase (EC 2.7.8.12)
24 UDP-N-acetylglucosamine + Stearoyllipoteichoic acid (n=24), linked, unsubstituted <=> 24 UDP + 24 H+ + Stearoyllipoteichoic acid (n=24), linked, N-acetyl-D-glucosamine (rxn10309; conditional)
  requires: Undecaprenyl-phosphate N-acetylglucosaminyl 1-phosphate transferase (EC 2.7.8.-)
24 CDPglycerol + Diglucosyl-1,2 diisoheptadecanoylglycerol <=> 24 CMP + 24 H+ + Isoheptadecanoyllipoteichoic acid (n=24), linked, unsubstituted (rxn10292; conditional)
  requires: CDP-glycerol:poly(glycerophosphate) glycerophosphotransferase (EC 2.7.8.12)
24 UDP-N-acetylglucosamine + Isoheptadecanoyllipoteichoic acid (n=24), linked, unsubstituted <=> 24 UDP + 24 H+ + Isoheptadecanoyllipoteichoic acid (n=24), linked, N-acetyl-D-glucosamine (rxn10310; conditional)
  requires: Undecaprenyl-phosphate N-acetylglucosaminyl 1-phosphate transferase (EC 2.7.8.-)
24 CDPglycerol + Diglucosyl-1,2 dianteisoheptadecanoylglycerol <=> 24 CMP + 24 H+ + Anteisoheptadecanoyllipoteichoic acid (n=24), linked, unsubstituted (rxn10293; conditional)
  requires: CDP-glycerol:poly(glycerophosphate) glycerophosphotransferase (EC 2.7.8.12)
24 UDP-N-acetylglucosamine + Anteisoheptadecanoyllipoteichoic acid (n=24), linked, unsubstituted <=> 24 UDP + 24 H+ + Anteisoheptadecanoyllipoteichoic acid (n=24), linked, N-acetyl-D-glucosamine (rxn10311; conditional)
  requires: Undecaprenyl-phosphate N-acetylglucosaminyl 1-phosphate transferase (EC 2.7.8.-)
24 CDPglycerol + Diglucosyl-1,2 diisotetradecanoylglycerol <=> 24 CMP + 24 H+ + Isotetradecanoyllipoteichoic acid (n=24), linked, unsubstituted (rxn10294; conditional)
  requires: CDP-glycerol:poly(glycerophosphate) glycerophosphotransferase (EC 2.7.8.12)
24 UDP-N-acetylglucosamine + Isotetradecanoyllipoteichoic acid (n=24), linked, unsubstituted <=> 24 UDP + 24 H+ + Isotetradecanoyllipoteichoic acid (n=24), linked, N-acetyl-D-glucosamine (rxn10312; conditional)
  requires: Undecaprenyl-phosphate N-acetylglucosaminyl 1-phosphate transferase (EC 2.7.8.-)
24 CDPglycerol + Diglucosyl-1,2 diisopentadecanoylglycerol <=> 24 CMP + 24 H+ + Isopentadecanoyllipoteichoic acid (n=24), linked, unsubstituted (rxn10295; conditional)
  requires: CDP-glycerol:poly(glycerophosphate) glycerophosphotransferase (EC 2.7.8.12)
24 UDP-N-acetylglucosamine + Isopentadecanoyllipoteichoic acid (n=24), linked, unsubstituted <=> 24 UDP + 24 H+ + Isopentadecanoyllipoteichoic acid (n=24), linked, N-acetyl-D-glucosamine (rxn10313; conditional)
  requires: Undecaprenyl-phosphate N-acetylglucosaminyl 1-phosphate transferase (EC 2.7.8.-)
24 CDPglycerol + Diglucosyl-1,2 dianteisopentadecanoylglycerol <=> 24 CMP + 24 H+ + Anteisopentadecanoyllipoteichoic acid (n=24), linked, unsubstituted (rxn10296; conditional)
  requires: CDP-glycerol:poly(glycerophosphate) glycerophosphotransferase (EC 2.7.8.12)
24 UDP-N-acetylglucosamine + Anteisopentadecanoyllipoteichoic acid (n=24), linked, unsubstituted <=> 24 UDP + 24 H+ + Anteisopentadecanoyllipoteichoic acid (n=24), linked, N-acetyl-D-glucosamine (rxn10314; conditional)
  requires: Undecaprenyl-phosphate N-acetylglucosaminyl 1-phosphate transferase (EC 2.7.8.-)
24 CDPglycerol + Diglucosyl-1,2 diisohexadecanoylglycerol <=> 24 CMP + 24 H+ + Isohexadecanoyllipoteichoic acid (n=24), linked, unsubstituted (rxn10297; conditional)
  requires: CDP-glycerol:poly(glycerophosphate) glycerophosphotransferase (EC 2.7.8.12)
24 UDP-N-acetylglucosamine + Isohexadecanoyllipoteichoic acid (n=24), linked, unsubstituted <=> 24 UDP + 24 H+ + Isohexadecanoyllipoteichoic acid (n=24), linked, N-acetyl-D-glucosamine (rxn10315; conditional)
  requires: Undecaprenyl-phosphate N-acetylglucosaminyl 1-phosphate transferase (EC 2.7.8.-)
NAD + 6-Phospho-D-gluconate <=> NADH + CO2 + D-Ribulose5-phosphate (rxn11040; conditional)
  requires: 6-phosphogluconate dehydrogenase, decarboxylating (EC 1.1.1.44)
S-Adenosyl-L-methionine + Tetrahydropteroyltri-L-glutamate => S-Adenosyl-homocysteine + H+ + 5-Methyltetrahydropteroyltri-L-glutamate (rxn11944; conditional)
  requires: 5-methyltetrahydropteroyltriglutamate--homocysteine methyltransferase (EC 2.1.1.14)
H2O + ala-L-asp-L <=> L-Alanine + L-Aspartate (rxn12633; conditional)
  requires: Methionine aminopeptidase (EC 3.4.11.18) OR Cytosol aminopeptidase PepA (EC 3.4.11.1) OR Aminopeptidase YpdF (MP-, MA-, MS-, AP-, NP- specific) OR Membrane alanine aminopeptidase N (EC 3.4.11.2) OR Aminoacyl-histidine dipeptidase (Peptidase D) (EC 3.4.13.3) OR Isoaspartyl aminopeptidase (EC 3.4.19.5) OR Peptidase B (EC 3.4.11.23) OR Asp-X dipeptidase
L-Alanine [outside] + Na+ [outside] <=> L-Alanine [inside] + Na+ [inside] (rxn05215; conditional)
  requires: sodium/alanine symporter family protein
H+ [inside] + Na+ [outside] <=> H+ [outside] + Na+ [inside] (rxn05209; conditional)
  requires: Na(+) H(+) antiporter subunit G (TC 2.A.63.1.3) OR sodium/hydrogen exchanger family protein OR (Na(+) H(+) antiporter subunit E (TC 2.A.63.1.2) AND Na(+) H(+) antiporter subunit G (TC 2.A.63.1.2) AND Na(+) H(+) antiporter subunit F (TC 2.A.63.1.2) AND Na(+) H(+) antiporter subunit D (TC 2.A.63.1.2) AND Na(+) H(+) antiporter subunit C (TC 2.A.63.1.2) AND Na(+) H(+) antiporter subunit A (TC 2.A.63.1.2) AND Na(+) H(+) antiporter subunit B (TC 2.A.63.1.2)) OR Na(+) H(+) antiporter subunit F (TC 2.A.63.1.3) OR Na(+) H(+) antiporter subunit A (TC 2.A.63.1.3) OR Na(+) H(+) antiporter subunit B (TC 2.A.63.1.3) OR NA+/H+ antiporter NapA OR Na+/H+ antiporter NhaA type OR Na(+) H(+) antiporter subunit C (TC 2.A.63.1.3) OR Na+/H+ antiporter OR (Na+/H+ antiporter NhaC AND Na+/H+ antiporter) OR Na(+) H(+) antiporter subunit D (TC 2.A.63.1.3) OR Na(+) H(+) antiporter subunit E (TC 2.A.63.1.3)
L-Glutamate [outside] + Na+ [outside] <=> L-Glutamate [inside] + Na+ [inside] (rxn05298; conditional)
  requires: Sodium/glutamate symport protein OR Proton/sodium-glutamate symport protein OR Sodium/glutamate symporter
L-Glutamate + H+ + L-3-Cyanoalanine => H2O + CO2 + gamma-Glutamyl-3-aminopropiononitrile (rxn02792; conditional)
  requires: Gamma-glutamyltranspeptidase (EC 2.3.2.2)
H2O + gly-glu-L <=> L-Glutamate + Glycine (rxn12634; conditional)
  requires: Methionine aminopeptidase (EC 3.4.11.18) OR Cytosol aminopeptidase PepA (EC 3.4.11.1) OR Aminopeptidase YpdF (MP-, MA-, MS-, AP-, NP- specific) OR Membrane alanine aminopeptidase N (EC 3.4.11.2) OR Aminoacyl-histidine dipeptidase (Peptidase D) (EC 3.4.13.3) OR Isoaspartyl aminopeptidase (EC 3.4.19.5) OR Peptidase B (EC 3.4.11.23) OR Asp-X dipeptidase
H2O + Gly-Met <=> Glycine + L-Methionine (rxn12635; conditional)
  requires: Methionine aminopeptidase (EC 3.4.11.18) OR Cytosol aminopeptidase PepA (EC 3.4.11.1) OR Aminopeptidase YpdF (MP-, MA-, MS-, AP-, NP- specific) OR Membrane alanine aminopeptidase N (EC 3.4.11.2) OR Aminoacyl-histidine dipeptidase (Peptidase D) (EC 3.4.13.3) OR Isoaspartyl aminopeptidase (EC 3.4.19.5) OR Peptidase B (EC 3.4.11.23) OR Asp-X dipeptidase
H2O + H+ + met-L-ala-L <=> L-Alanine + L-Methionine (rxn12636; conditional)
  requires: Methionine aminopeptidase (EC 3.4.11.18) OR Cytosol aminopeptidase PepA (EC 3.4.11.1) OR Aminopeptidase YpdF (MP-, MA-, MS-, AP-, NP- specific) OR Membrane alanine aminopeptidase N (EC 3.4.11.2) OR Aminoacyl-histidine dipeptidase (Peptidase D) (EC 3.4.13.3) OR Isoaspartyl aminopeptidase (EC 3.4.19.5) OR Peptidase B (EC 3.4.11.23) OR Asp-X dipeptidase
H2O + L-alanylglycine <=> Glycine + L-Alanine (rxn12641; conditional)
  requires: Methionine aminopeptidase (EC 3.4.11.18) OR Cytosol aminopeptidase PepA (EC 3.4.11.1) OR Aminopeptidase YpdF (MP-, MA-, MS-, AP-, NP- specific) OR Membrane alanine aminopeptidase N (EC 3.4.11.2) OR Aminoacyl-histidine dipeptidase (Peptidase D) (EC 3.4.13.3) OR Isoaspartyl aminopeptidase (EC 3.4.19.5) OR Peptidase B (EC 3.4.11.23) OR Asp-X dipeptidase
H2O + Ala-His <=> L-Alanine + H+ + L-Histidine (rxn12642; conditional)
  requires: Methionine aminopeptidase (EC 3.4.11.18) OR Cytosol aminopeptidase PepA (EC 3.4.11.1) OR Aminopeptidase YpdF (MP-, MA-, MS-, AP-, NP- specific) OR Membrane alanine aminopeptidase N (EC 3.4.11.2) OR Aminoacyl-histidine dipeptidase (Peptidase D) (EC 3.4.13.3) OR Isoaspartyl aminopeptidase (EC 3.4.19.5) OR Peptidase B (EC 3.4.11.23) OR Asp-X dipeptidase
H2O + gly-asp-L <=> Glycine + L-Aspartate (rxn12637; conditional)
  requires: Methionine aminopeptidase (EC 3.4.11.18) OR Cytosol aminopeptidase PepA (EC 3.4.11.1) OR Aminopeptidase YpdF (MP-, MA-, MS-, AP-, NP- specific) OR Membrane alanine aminopeptidase N (EC 3.4.11.2) OR Aminoacyl-histidine dipeptidase (Peptidase D) (EC 3.4.13.3) OR Isoaspartyl aminopeptidase (EC 3.4.19.5) OR Peptidase B (EC 3.4.11.23) OR Asp-X dipeptidase
L-Aspartate [outside] + H+ [outside] <=> L-Aspartate [inside] + H+ [inside] (rxn05217; conditional)
  requires: (Proton/aspartate symport protein AND Anaerobic C4-dicarboxylate transporter DcuB) OR Glutamate-aspartate carrier protein
H2O + gly-pro-L => Glycine + L-Proline (rxn12638; conditional)
  requires: Methionine aminopeptidase (EC 3.4.11.18) OR Cytosol aminopeptidase PepA (EC 3.4.11.1) OR Aminopeptidase YpdF (MP-, MA-, MS-, AP-, NP- specific) OR Membrane alanine aminopeptidase N (EC 3.4.11.2) OR Aminoacyl-histidine dipeptidase (Peptidase D) (EC 3.4.13.3) OR Isoaspartyl aminopeptidase (EC 3.4.19.5) OR Peptidase B (EC 3.4.11.23) OR Asp-X dipeptidase
H2O + Ala-Gln <=> L-Alanine + L-Glutamine (rxn12639; conditional)
  requires: Methionine aminopeptidase (EC 3.4.11.18) OR Cytosol aminopeptidase PepA (EC 3.4.11.1) OR Aminopeptidase YpdF (MP-, MA-, MS-, AP-, NP- specific) OR Membrane alanine aminopeptidase N (EC 3.4.11.2) OR Aminoacyl-histidine dipeptidase (Peptidase D) (EC 3.4.13.3) OR Isoaspartyl aminopeptidase (EC 3.4.19.5) OR Peptidase B (EC 3.4.11.23) OR Asp-X dipeptidase
H2O + ala-L-glu-L <=> L-Glutamate + L-Alanine (rxn12640; conditional)
  requires: Methionine aminopeptidase (EC 3.4.11.18) OR Cytosol aminopeptidase PepA (EC 3.4.11.1) OR Aminopeptidase YpdF (MP-, MA-, MS-, AP-, NP- specific) OR Membrane alanine aminopeptidase N (EC 3.4.11.2) OR Aminoacyl-histidine dipeptidase (Peptidase D) (EC 3.4.13.3) OR Isoaspartyl aminopeptidase (EC 3.4.19.5) OR Peptidase B (EC 3.4.11.23) OR Asp-X dipeptidase
H2O + Ala-Leu => L-Alanine + L-Leucine (rxn12643; conditional)
  requires: Methionine aminopeptidase (EC 3.4.11.18) OR Cytosol aminopeptidase PepA (EC 3.4.11.1) OR Aminopeptidase YpdF (MP-, MA-, MS-, AP-, NP- specific) OR Membrane alanine aminopeptidase N (EC 3.4.11.2) OR Aminoacyl-histidine dipeptidase (Peptidase D) (EC 3.4.13.3) OR Isoaspartyl aminopeptidase (EC 3.4.19.5) OR Peptidase B (EC 3.4.11.23) OR Asp-X dipeptidase
H+ [outside] + L-Leucine [outside] <=> H+ [inside] + L-Leucine [inside] (rxn05243; conditional)
  requires: Branched-chain amino acid transport system carrier protein OR branched-chain amino acid transport
H2O + ala-L-Thr-L <=> L-Alanine + L-Threonine (rxn12644; conditional)
  requires: Methionine aminopeptidase (EC 3.4.11.18) OR Cytosol aminopeptidase PepA (EC 3.4.11.1) OR Aminopeptidase YpdF (MP-, MA-, MS-, AP-, NP- specific) OR Membrane alanine aminopeptidase N (EC 3.4.11.2) OR Aminoacyl-histidine dipeptidase (Peptidase D) (EC 3.4.13.3) OR Isoaspartyl aminopeptidase (EC 3.4.19.5) OR Peptidase B (EC 3.4.11.23) OR Asp-X dipeptidase
H2O + gly-asn-L <=> Glycine + L-Asparagine (rxn12645; conditional)
  requires: Methionine aminopeptidase (EC 3.4.11.18) OR Cytosol aminopeptidase PepA (EC 3.4.11.1) OR Aminopeptidase YpdF (MP-, MA-, MS-, AP-, NP- specific) OR Membrane alanine aminopeptidase N (EC 3.4.11.2) OR Aminoacyl-histidine dipeptidase (Peptidase D) (EC 3.4.13.3) OR Isoaspartyl aminopeptidase (EC 3.4.19.5) OR Peptidase B (EC 3.4.11.23) OR Asp-X dipeptidase
H+ [outside] + L-Asparagine [outside] <=> H+ [inside] + L-Asparagine [inside] (rxn05508; conditional)
  requires: Anaerobic C4-dicarboxylate transporter DcuB
H2O + Gly-Gln <=> Glycine + L-Glutamine (rxn12646; conditional)
  requires: Methionine aminopeptidase (EC 3.4.11.18) OR Cytosol aminopeptidase PepA (EC 3.4.11.1) OR Aminopeptidase YpdF (MP-, MA-, MS-, AP-, NP- specific) OR Membrane alanine aminopeptidase N (EC 3.4.11.2) OR Aminoacyl-histidine dipeptidase (Peptidase D) (EC 3.4.13.3) OR Isoaspartyl aminopeptidase (EC 3.4.19.5) OR Peptidase B (EC 3.4.11.23) OR Asp-X dipeptidase
H2O + Gly-Cys <=> Glycine + L-Cysteine (rxn12844; conditional)
  requires: Methionine aminopeptidase (EC 3.4.11.18) OR Cytosol aminopeptidase PepA (EC 3.4.11.1) OR Aminopeptidase YpdF (MP-, MA-, MS-, AP-, NP- specific) OR Membrane alanine aminopeptidase N (EC 3.4.11.2) OR Aminoacyl-histidine dipeptidase (Peptidase D) (EC 3.4.13.3) OR Isoaspartyl aminopeptidase (EC 3.4.19.5) OR Peptidase B (EC 3.4.11.23) OR Asp-X dipeptidase
Succinate + H+ + Cystathionine <=> L-Cysteine + O-Succinyl-L-homoserine (rxn01816; conditional)
  requires: Cystathionine gamma-synthase (EC 2.5.1.48)
H2O + Gly-Leu <=> Glycine + L-Leucine (rxn12845; conditional)
  requires: Methionine aminopeptidase (EC 3.4.11.18) OR Cytosol aminopeptidase PepA (EC 3.4.11.1) OR Aminopeptidase YpdF (MP-, MA-, MS-, AP-, NP- specific) OR Membrane alanine aminopeptidase N (EC 3.4.11.2) OR Aminoacyl-histidine dipeptidase (Peptidase D) (EC 3.4.13.3) OR Isoaspartyl aminopeptidase (EC 3.4.19.5) OR Peptidase B (EC 3.4.11.23) OR Asp-X dipeptidase
H2O + Gly-Phe <=> Glycine + L-Phenylalanine (rxn12846; conditional)
  requires: Methionine aminopeptidase (EC 3.4.11.18) OR Cytosol aminopeptidase PepA (EC 3.4.11.1) OR Aminopeptidase YpdF (MP-, MA-, MS-, AP-, NP- specific) OR Membrane alanine aminopeptidase N (EC 3.4.11.2) OR Aminoacyl-histidine dipeptidase (Peptidase D) (EC 3.4.13.3) OR Isoaspartyl aminopeptidase (EC 3.4.19.5) OR Peptidase B (EC 3.4.11.23) OR Asp-X dipeptidase
H2O + Gly-Tyr <=> Glycine + L-Tyrosine (rxn12847; conditional)
  requires: Methionine aminopeptidase (EC 3.4.11.18) OR Cytosol aminopeptidase PepA (EC 3.4.11.1) OR Aminopeptidase YpdF (MP-, MA-, MS-, AP-, NP- specific) OR Membrane alanine aminopeptidase N (EC 3.4.11.2) OR Aminoacyl-histidine dipeptidase (Peptidase D) (EC 3.4.13.3) OR Isoaspartyl aminopeptidase (EC 3.4.19.5) OR Peptidase B (EC 3.4.11.23) OR Asp-X dipeptidase
ATP + L-Tyrosine + L-Cysteine + 1-deoxy-D-xylulose5-phosphate => H2O + CO2 + PPi + AMP + L-Alanine + H+ + 4-Methyl-5--2-phosphoethyl-thiazole + 4-Hydroxy-benzylalcohol (rxn09310; conditional)
  requires: Thiazole biosynthesis protein ThiH AND Sulfur carrier protein adenylyltransferase ThiF AND Sulfur carrier protein ThiS AND Thiazole biosynthesis protein ThiG AND Thiamine biosynthesis protein thiI AND Cysteine desulfurase (EC 2.8.1.7)
(nothing) => Protein biosynthesis (rxn13782; conditional)
  requires: Prolyl-tRNA synthetase (EC 6.1.1.15) AND Histidyl-tRNA synthetase (EC 6.1.1.21) AND Lysyl-tRNA synthetase (class II) (EC 6.1.1.6) AND Methionyl-tRNA synthetase (EC 6.1.1.10) AND Glycyl-tRNA synthetase beta chain (EC 6.1.1.14) AND SSU ribosomal protein S18p AND Cysteinyl-tRNA synthetase (EC 6.1.1.16) AND LSU ribosomal protein L10p (P0) AND LSU ribosomal protein L2p (L8e) AND LSU ribosomal protein L27p AND LSU ribosomal protein L30p (L7e) AND LSU ribosomal protein L18p (L5e) AND SSU ribosomal protein S2p (SAe) AND SSU ribosomal protein S21p AND SSU ribosomal protein S14p (S29e) AND LSU ribosomal protein L20p AND Threonyl-tRNA synthetase (EC 6.1.1.3) AND SSU ribosomal protein S13p (S18e) AND SSU ribosomal protein S9p (S16e) AND Aspartyl-tRNA synthetase (EC 6.1.1.12) AND LSU ribosomal protein L16p (L10e) AND LSU ribosomal protein L32p AND LSU ribosomal protein L35p AND SSU ribosomal protein S19p (S15e) AND SSU ribosomal protein S10p (S20e) AND Aspartyl-tRNA(Asn) amidotransferase subunit A (EC 6.3.5.6) AND LSU ribosomal protein L13p (L13Ae) AND LSU ribosomal protein L3p (L3e) AND Valyl-tRNA synthetase (EC 6.1.1.9) AND Tyrosyl-tRNA synthetase (EC 6.1.1.1) AND Arginyl-tRNA synthetase (EC 6.1.1.19) AND LSU ribosomal protein L14p (L23e) AND Aspartyl-tRNA(Asn) amidotransferase subunit B (EC 6.3.5.6) AND LSU ribosomal protein L34p AND LSU ribosomal protein L9p AND Tryptophanyl-tRNA synthetase (EC 6.1.1.2) AND LSU ribosomal protein L23p (L23Ae) AND Aspartyl-tRNA(Asn) amidotransferase subunit C (EC 6.3.5.6) AND LSU ribosomal protein L5p (L11e) AND Isoleucyl-tRNA synthetase (EC 6.1.1.5) AND LSU ribosomal protein L15p (L27Ae) AND LSU ribosomal protein L19p AND LSU ribosomal protein L4p (L1e) AND LSU ribosomal protein L7/L12 (P1/P2) AND Leucyl-tRNA synthetase (EC 6.1.1.4) AND LSU ribosomal protein L33p AND Alanyl-tRNA synthetase (EC 6.1.1.7) AND SSU ribosomal protein S3p (S3e) AND Methionyl-tRNA formyltransferase (EC 2.1.2.9) AND SSU ribosomal protein S20p AND SSU ribosomal protein S17p (S11e) AND SSU ribosomal protein S16p AND LSU ribosomal protein L1p (L10Ae) AND LSU ribosomal protein L6p (L9e) AND tRNA(Ile)-lysidine synthetase AND Glycyl-tRNA synthetase alpha chain (EC 6.1.1.14) AND Asparaginyl-tRNA synthetase (EC 6.1.1.22) AND SSU ribosomal protein S8p (S15Ae) AND SSU ribosomal protein S6p AND LSU ribosomal protein L36p AND SSU ribosomal protein S7p (S5e) AND Phenylalanyl-tRNA synthetase beta chain (EC 6.1.1.20) AND SSU ribosomal protein S15p (S13e) AND SSU ribosomal protein S5p (S2e) AND LSU ribosomal protein L17p AND SSU ribosomal protein S4p (S9e) AND Glutamyl-tRNA synthetase (EC 6.1.1.17) AND LSU ribosomal protein L31p AND LSU ribosomal protein L28p AND SSU ribosomal protein S12p (S23e) AND Phenylalanyl-tRNA synthetase alpha chain (EC 6.1.1.20) AND SSU ribosomal protein S11p (S14e) AND LSU ribosomal protein L22p (L17e) AND Seryl-tRNA synthetase (EC 6.1.1.11) AND LSU ribosomal protein L29p (L35e) AND LSU ribosomal protein L21p AND LSU ribosomal protein L24p (L26e)
(nothing) => DNA replication (rxn13783; conditional)
  requires: DNA topoisomerase I (EC 5.99.1.2) AND Chromosomal replication initiator protein DnaA AND Replicative DNA helicase (EC 3.6.1.-) [SA14-24] AND DNA ligase (EC 6.5.1.2) AND Single-stranded DNA-binding protein AND ATP-dependent DNA ligase (EC 6.5.1.1) AND DNA polymerase III alpha subunit (EC 2.7.7.7) AND Helicase loader DnaI AND Segregation and condensation protein B AND Topoisomerase IV subunit A (EC 5.99.1.-) AND DNA gyrase subunit B (EC 5.99.1.3) AND DNA-binding protein HBsu AND DNA primase (EC 2.7.7.-) AND Helicase PriA essential for oriC/DnaA-independent DNA replication AND DNA polymerase III delta subunit (EC 2.7.7.7) AND DNA gyrase subunit A (EC 5.99.1.3) AND Segregation and condensation protein A AND ATP-dependent DNA helicase UvrD/PcrA AND DNA polymerase III beta subunit (EC 2.7.7.7) AND Chromosome partition protein smc AND DNA polymerase III delta prime subunit (EC 2.7.7.7) AND Topoisomerase IV subunit B (EC 5.99.1.-) AND DNA polymerase III subunits gamma and tau (EC 2.7.7.7)
(nothing) => RNA transcription (rxn13784; conditional)
  requires: DNA-directed RNA polymerase beta' subunit (EC 2.7.7.6) AND Ribonuclease P protein component (EC 3.1.26.5) AND Ribonuclease III (EC 3.1.26.3) AND RNA polymerase sigma factor RpoD AND Two-component sensor kinase SA14-24 AND tRNA nucleotidyltransferase (EC 2.7.7.21) (EC 2.7.7.25) AND DNA-directed RNA polymerase alpha subunit (EC 2.7.7.6) AND DNA-directed RNA polymerase beta subunit (EC 2.7.7.6) AND Transcription termination protein NusA AND tRNA (cytosine34-2'-O-)-methyltransferase (EC 2.1.1.-) AND Two-component response regulator SA14-24 AND tRNA (Guanine37-N1) -methyltransferase (EC 2.1.1.31) AND tRNA (5-methylaminomethyl-2-thiouridylate)-methyltransferase (EC 2.1.1.61)
H2O [inside] + ATP [inside] + Xylose [outside] => ADP [inside] + Phosphate [inside] + H+ [inside] + Xylose [inside] (rxn05167; conditional)
  requires: D-xylose transport ATP-binding protein XylG AND Xylose ABC transporter, periplasmic xylose-binding protein XylF AND Xylose ABC transporter, permease protein XylH
H+ [outside] + Xylose [outside] <=> H+ [inside] + Xylose [inside] (rxn05671; conditional)
  requires: Arabinose-proton symporter OR Xyloside transporter XynT OR (D-xylose proton-symporter XylT AND D-xylose proton-symporter XylE)
H2O [inside] + ATP [inside] + Ni2+ [outside] => ADP [inside] + Phosphate [inside] + H+ [inside] + Ni2+ [inside] (rxn05174; conditional)
  requires: HoxN/HupN/NixA family nickel/cobalt transporter
H+ [outside] + Guanosine [outside] <=> H+ [inside] + Guanosine [inside] (rxn05204; conditional)
  requires: Nucleoside permease nupG
H+ [outside] + Citrate [outside] <=> H+ [inside] + Citrate [inside] (rxn05211; conditional)
  requires: Citrate transporter
D-Glucose [outside] + H+ [inside] + D-Mannose [inside] <=> D-Glucose [inside] + H+ [outside] + D-Mannose [outside] (rxn05225; conditional)
  requires: Glucose/mannose:H+ symporter GlcP
D-Glucose [outside] + H+ [outside] <=> D-Glucose [inside] + H+ [inside] (rxn05573; conditional)
  requires: Glucose/mannose:H+ symporter GlcP OR Homolog of fucose/glucose/galactose permeases
H+ [outside] + L-Isoleucine [outside] <=> H+ [inside] + L-Isoleucine [inside] (rxn05244; conditional)
  requires: Branched-chain amino acid transport system carrier protein OR branched-chain amino acid transport
Phosphate [outside] + 3 Na+ [outside] <=> Phosphate [inside] + 3 Na+ [inside] (rxn05313; conditional)
  requires: Sodium-dependent phosphate transporter
H2O [inside] + ATP [inside] + Na+ [inside] => ADP [inside] + Phosphate [inside] + H+ [inside] + Na+ [outside] (rxn05622; conditional)
  requires: catalyses ATP-dependent electrogenic Na+ extrusion without mechanistically coupled H+ or K+ uptake
Ca2+ [inside] + H+ [outside] <=> Ca2+ [outside] + H+ [inside] (rxn05514; conditional)
  requires: Calcium/proton antiporter OR calcium/proton exchanger
H2O [inside] + ATP [inside] + Cd2+ [inside] => ADP [inside] + Phosphate [inside] + H+ [inside] + Cd2+ [outside] (rxn05516; conditional)
  requires: Lead, cadmium, zinc and mercury transporting ATPase (EC 3.6.3.3) (EC 3.6.3.5)
H+ [outside] + chromate [inside] <=> H+ [inside] + chromate [outside] (rxn05526; conditional)
  requires: Chromate transport protein
H+ [outside] + Galactose [outside] <=> H+ [inside] + Galactose [inside] (rxn05566; conditional)
  requires: Arabinose-proton symporter OR Homolog of fucose/glucose/galactose permeases OR Galactose-proton symport
H2O [inside] + ATP [inside] + LACT [outside] => ADP [inside] + Phosphate [inside] + H+ [inside] + LACT [inside] (rxn05598; conditional)
  requires: Predicted rhamnose oligosaccharide ABC transport system, permease component 2 AND Predicted rhamnose oligosaccharide ABC transport system, substrate-binding component AND Predicted rhamnose oligosaccharide ABC transport system, permease component
H+ [outside] + D-Mannose [outside] <=> H+ [inside] + D-Mannose [inside] (rxn05611; conditional)
  requires: Glucose/mannose:H+ symporter GlcP
H+ [outside] + L-Valine [outside] <=> H+ [inside] + L-Valine [inside] (rxn05669; conditional)
  requires: Branched-chain amino acid transport system carrier protein OR branched-chain amino acid transport
ATP + H2CO3 + Holo-[carboxylase] <=> ADP + Phosphate + H+ + Carboxybiotin-carboxyl-carrier protein (rxn06672; conditional)
  requires: Biotin-protein ligase (EC 6.3.4.15) AND Biotin carboxyl carrier protein of acetyl-CoA carboxylase AND Biotin operon repressor AND Biotin carboxylase of acetyl-CoA carboxylase (EC 6.3.4.14)
Acetyl-CoA + Carboxybiotin-carboxyl-carrier protein => Malonyl-CoA + Holo-[carboxylase] (rxn06673; conditional)
  requires: Acetyl-coenzyme A carboxyl transferase alpha chain (EC 6.4.1.2) AND Acetyl-coenzyme A carboxyl transferase beta chain (EC 6.4.1.2)
NAD + CoA + 2-Oxoglutarate <=> NADH + CO2 + Succinyl-CoA (rxn08094; conditional)
  requires: 2-oxoglutarate dehydrogenase E1 component (EC 1.2.4.2) OR Dihydrolipoamide dehydrogenase of 2-oxoglutarate dehydrogenase (EC 1.8.1.4) OR Dihydrolipoamide succinyltransferase component (E2) of 2-oxoglutarate dehydrogenase complex (EC 2.3.1.61)
L-Serine + CDP-1,2-didodecanoylglycerol => CMP + 2 H+ + phosphatidylserine didodecanoyl (rxn09205; conditional)
  requires: CDP-diacylglycerol--serine O-phosphatidyltransferase (EC 2.7.8.8)
L-Serine + CDP-1,2-ditetradecanoylglycerol => CMP + 2 H+ + phosphatidylserine ditetradecanoyl (rxn09206; conditional)
  requires: CDP-diacylglycerol--serine O-phosphatidyltransferase (EC 2.7.8.8)
L-Serine + CDP-1,2-ditetradec-7-enoylglycerol => CMP + 2 H+ + phosphatidylserine ditetradec-7-enoyl (rxn09207; conditional)
  requires: CDP-diacylglycerol--serine O-phosphatidyltransferase (EC 2.7.8.8)
L-Serine + CDP-1,2-dihexadecanoylglycerol => CMP + 2 H+ + phosphatidylserine dihexadecanoyl (rxn09208; conditional)
  requires: CDP-diacylglycerol--serine O-phosphatidyltransferase (EC 2.7.8.8)
L-Serine + CDP-1,2-dihexadec-9-enoylglycerol => CMP + 2 H+ + phosphatidylserine dihexadec-9-enoyl (rxn09209; conditional)
  requires: CDP-diacylglycerol--serine O-phosphatidyltransferase (EC 2.7.8.8)
L-Serine + CDP-1,2-dioctadecanoylglycerol => CMP + 2 H+ + phosphatidylserine dioctadecanoyl (rxn09210; conditional)
  requires: CDP-diacylglycerol--serine O-phosphatidyltransferase (EC 2.7.8.8)
L-Serine + CDP-1,2-dioctadec-11-enoylglycerol => CMP + 2 H+ + phosphatidylserine dioctadec-11-enoyl (rxn09211; conditional)
  requires: CDP-diacylglycerol--serine O-phosphatidyltransferase (EC 2.7.8.8)
2-Oxoglutarate [inside] + L-Malate [outside] <=> 2-Oxoglutarate [outside] + L-Malate [inside] (rxn09699; conditional)
  requires: 2-oxoglutarate/malate translocator-like protein
Glycerol-3-phosphate + CDP-1,2-diisoheptadecanoylglycerol <=> CMP + Diisoheptadecanoylphosphatidylglycerophosphate (rxn10259; conditional)
  requires: CDP-diacylglycerol--glycerol-3-phosphate 3-phosphatidyltransferase (EC 2.7.8.5)
Glycerol-3-phosphate + CDP-1,2-dianteisoheptadecanoylglycerol <=> CMP + Dianteisoheptadecanoylphosphatidylglycerophosphate (rxn10260; conditional)
  requires: CDP-diacylglycerol--glycerol-3-phosphate 3-phosphatidyltransferase (EC 2.7.8.5)
Glycerol-3-phosphate + CDP-1,2-diisotetradecanoylglycerol <=> CMP + Diisotetradecanoylphosphatidylglycerophosphate (rxn10261; conditional)
  requires: CDP-diacylglycerol--glycerol-3-phosphate 3-phosphatidyltransferase (EC 2.7.8.5)
Glycerol-3-phosphate + CDP-1,2-diisopentadecanoylglycerol <=> CMP + Diisopentadecanoylphosphatidylglycerophosphate (rxn10262; conditional)
  requires: CDP-diacylglycerol--glycerol-3-phosphate 3-phosphatidyltransferase (EC 2.7.8.5)
Glycerol-3-phosphate + CDP-1,2-dianteisopentadecanoylglycerol <=> CMP + Dianteisopentadecanoylphosphatidylglycerophosphate (rxn10263; conditional)
  requires: CDP-diacylglycerol--glycerol-3-phosphate 3-phosphatidyltransferase (EC 2.7.8.5)
Glycerol-3-phosphate + CDP-1,2-diisohexadecanoylglycerol <=> CMP + Diisohexadecanoylphosphatidylglycerophosphate (rxn10264; conditional)
  requires: CDP-diacylglycerol--glycerol-3-phosphate 3-phosphatidyltransferase (EC 2.7.8.5)
H2O [inside] + ATP [inside] + Pb [inside] => ADP [inside] + Phosphate [inside] + H+ [inside] + Pb [outside] (rxn10344; conditional)
  requires: Lead, cadmium, zinc and mercury transporting ATPase (EC 3.6.3.3) (EC 3.6.3.5)
H+ [outside] + Citrate-Mg [outside] <=> H+ [inside] + Citrate-Mg [inside] (rxn10855; conditional)
  requires: Magnesium citrate secondary transporter
NH3 [outside] + K+ [inside] <=> NH3 [inside] + K+ [outside] (rxn10868; conditional)
  requires: ammonium transporter family protein

The pathway above is Experimental Subsystems. (part 2 of 2)